Causal activity model. Organism: Homo sapiens.

1. palmitoyltransferase activity, enabled by ZDHHC7 [direct assay: PMID 39087410]
   input: ATG16L1 [PMID 39087410]
   occurs in: autophagosome membrane [PMID 39087410]
   part of: positive regulation of autophagosome assembly [PMID 39087410]
   directly positively regulates (+) step 2 (ATG16L1 protein-membrane adaptor activity) [direct assay: PMID 39087410]

2. protein-membrane adaptor activity, enabled by ATG16L1 [mutant phenotype: PMID 30778222]
   input: ATG12 [PMID 30778222]; ATG5 [PMID 30778222]
   occurs in: autophagosome membrane [PMID 29317426]
   part of: autophagosome assembly [PMID 30778222]
   directly positively regulates (+) step 3 (ATG5 Atg8-family ligase activity) [mutant phenotype: PMID 30778222]

3. Atg8-family ligase activity, enabled by ATG5 [direct assay: PMID 23202584]
   occurs in: autophagosome [PMID 15292400]
   part of: autophagosome assembly [PMID 23202584]

Gene products: ATG12, ATG16L1, ATG5, ZDHHC7

Model: ZDHHC7-mediated palmitoylation of ATG16L1 promotes ATG16L1-ATG12-ATG5 complex formation (Human)